A mathematical model (Saccharomyces cerevisiae)

Compartments: external (size 1) GO:0005576; cytosol (size 1) GO:0005829; mitochondria (size 1) GO:0005739

Species
- SO4_ex: symbol sul_ex; in external; initial 0; fixed; CHEBI:16189
- EtOH_ex: symbol eth_ex; in external; initial 0; fixed; CHEBI:16236
- O2_ex: symbol oxy_ex; in external; initial 0; fixed; CHEBI:15379
- O2: symbol oxy; in mitochondria; initial 7; CHEBI:15379
- H2O: in mitochondria; initial 0; fixed; CHEBI:15377
- ATP: symbol A3c; in cytosol; initial 1.5; CHEBI:15422
- APS: symbol aps; in cytosol; initial 0.5; CHEBI:17709
- PPi: in cytosol; initial 0; fixed; CHEBI:18361
- PAPS: symbol pap; in cytosol; initial 0.4; CHEBI:17980
- SO4: symbol sul; in cytosol; initial 0.4; CHEBI:16189
- EtOH: symbol eth; in cytosol; initial 4; CHEBI:16236
- ADP: symbol A2c; in cytosol; initial 0.5; fixed; CHEBI:16761
- H2S: symbol hyd; in cytosol; initial 0.5; CHEBI:16136
- CYS: symbol cys; in cytosol; initial 0.3; CHEBI:17561
- NADH: symbol N2; in cytosol; initial 2; CHEBI:16908
- NAD: symbol N1; in cytosol; initial 0; fixed; CHEBI:15846
- AcCoA: symbol aco; in cytosol; initial 0.3; CHEBI:15351
- OAH: symbol oah; in cytosol; initial 1.5; CHEBI:16288
- S1: in mitochondria; initial 1.5; GO:0030062
- S2: in mitochondria; initial 0.5; fixed; GO:0030062
- C1: in mitochondria; initial 0; fixed; GO:0005746
- C2: in mitochondria; initial 0; fixed; GO:0005746
- ADP_mit: symbol A2m; in mitochondria; initial 0.5; fixed; CHEBI:16761
- ATP_mit: symbol A3m; in mitochondria; initial 1.5; CHEBI:15422
- Ho: in cytosol; initial 0; fixed; CHEBI:24636
- Hm: in mitochondria; initial 0; fixed; CHEBI:24636

Reactions
1. v1: SO4_ex => SO4
   modifier: CYS (lowers the rate)
   rate = c0 * k_v0 / (1 + (cys / Kc)^n)
   GO:0015381
2. v13: EtOH_ex => EtOH
   rate = c0 * k_v13
   GO:0015850
3. v2: SO4 + ATP => APS + PPi
   rate = c1 * k2 * sul * A3c
   EC 2.7.7.4
4. v10: O2_ex => O2
   rate = c0 * k_v10
   oxygen diffusion
5. v14: O2 => O2_ex
   rate = c2 * k14 * oxy
   oxygen diffusion
6. v3: APS + ATP => PAPS + ADP
   rate = c1 * k3 * aps * A3c
   EC 2.7.1.25, GO:0004020
7. v4: PAPS + 3 NADH => H2S + 3 NAD
   rate = c1 * k4 * pap * N2
   EC 1.8.4.8, EC 1.8.1.2
   This combined reaction contains phosphoadenylyl-sulfate reductase (thioredoxin) (yeast protein Met16p, EC:1.8.4.8) which also reduces thioredoxin and would actually require an additional NADPH for thioredoxin recovery (reduction), thus a correct stoichiometry would have to include an additional NADPH. This reaction also has adenosine 3',5'-bismonophosphate (PAP) as a product from which the enzyme 3'(2'),5'-bisphosphate nucleotidase (Met22p, EC:3.1.3.7) would revover AMP (and Pi). This latter AMP production is implied in the mass conservation for cytosolic adenosine phosphates (see model notes).
8. v5: H2S + OAH => CYS
   rate = c1 * k5 * hyd * oah
   EC 4.4.1.1, EC 4.2.1.22, EC 2.5.1.49
   This combined reaction contains cystathionine β-synthase (yeast protein Cys4p, EC:4.2.1.22) which would require an additional serine as reactant, and cystathionine γ-lyase (yeast protein Cys3p, EC:4.4.1.1) which has oxo-butanoate as an additional product
9. v6: CYS => (nothing)
   rate = c1 * k6 * cys
   cysteine usage for glutathione and protein synthesis, other pathways and degradation, no GO term applicable
10. v7: EtOH + 2 NAD => AcCoA + 2 NADH
   rate = c1 * k7 * eth * N1
   EC 6.2.1.1, EC 1.2.1.3, EC 1.1.1.1
   This combined reaction contains the acetyl-CoA synthase (yeast proteins Acs1p and Acs2p, EC 6.2.1.1) which would actually require ATP as a co-substrate (hydrolysed to AMP+PPi)
11. v15: AcCoA => OAH
   rate = c1 * k15 * aco
   EC 2.3.1.31
   This reaction (L-homoserine-O-acetyltransferase, Met2p, EC:2.3.1.31) has homoserine as an additional reactant and Coenzyme A as an additional product.
12. v17: H2S => (nothing)
   rate = c1 * k17 * hyd
13. v18: OAH => (nothing)
   rate = c1 * k18 * oah
   O-acetyl-homoserine usage for other metabolic reactions, no GO term applicable
14. v8: S2 + AcCoA => S1
   rate = c2 * k8 * aco * S2
   GO:0006099
   A simplification of the (acetyl-CoA) assimilatory part of the tricarboxylic acid cycle, with implied equilibration of Acetyl-CoA between mitochondria and cytosol
15. v9: S1 + 4 NAD => S2 + 4 NADH
   rate = c2 * k9 * S1 * N1
   GO:0006099
   A simplification of the oxidative (NADH producing) part of the tricarboxylic acid cycle, with implied equilibration between mitochondrial and cytosolic NADH/NAD+
16. vET1: C1 + Hm + NADH => C2 + Ho + NAD
   modifiers: H2S (lowers the rate), O2 (raises the rate)
   rate = c2 * k11 * N2 * oxy / ((a * N2 + oxy) * (1 + (hyd / Kh)^m))
   GO:0015990, GO:0042775, GO:0002082
   Reactions v11a, v11a2 and v11b form a minimal description for the oxidative phosphorylation, v11a represents the electron transfer from NAD(P)H to the protein complexes of mitochondrial electron transport chain
17. vET2: C2 + O2 => C1 + H2O
   modifiers: H2S (lowers the rate), NADH (raises the rate)
   rate = c2 * k11 * N2 * oxy / ((a * N2 + oxy) * (1 + (hyd / Kh)^m))
   GO:0042775, GO:0002082, GO:0006123
   Reactions v11a, v11a2 and v11b form a minimal description for the oxidative phosphorylation, v11b represents the electron transfer from the protein complexes of mitochondrial electron transport chain to oxgyen
18. v16: ADP + ATP_mit => ADP_mit + ATP
   rate = c2 * k16 * A3m * A2c
   GO:0005471
   TODO: NOT CLEAR ABOUT CORRECT VOLUME CORRECTION FOR THIS KINETIC LAW OF A TRANSPORT REACTION
19. vSYNT: Ho + ADP_mit => Hm + ATP_mit
   modifiers: H2S (lowers the rate), NADH (raises the rate), O2 (raises the rate)
   rate = c2 * 3 * k11 * N2 * oxy / ((a * N2 + oxy) * (1 + (hyd / Kh)^m)) * A2m / (Ka + A2m)
   GO:0042775, GO:0006119, GO:0002082
   Reactions v11a, v11a2 and v11b form a minimal description for the oxidative phosphorylation, v11b represents the production of ATP, coupled to the flux of protons from the cytosol to the mitochondria
20. vLEAK: Ho => Hm
   rate = 0
   GO:0006810
   proton leakage of the inner mitochondrial membrane, no GO term applicable. The kinetic law is set to 0 as the leakage is handled in reactions v11a, v11a2 and v11b and the proton gradient is assumed to be in equlibrium.
21. v12: ATP => ADP
   rate = c1 * k12 * A3c
   GO:0006200

Rules and equations
- A2c = Ac - A3c
- A2m = Am - A3m
- N1 = N - N2
- S2 = S - S1

Parameters
k_v0 = 1.6; k2 = 0.2; k3 = 0.2; k4 = 0.2; k5 = 0.1; k6 = 0.12; k7 = 10; k8 = 10; k9 = 10; k_v10 = 80; k11 = 10; k12 = 5
k_v13 = 4; k14 = 10; k15 = 5; k16 = 10; k17 = 0.02; k18 = 1; n = 4; m = 4; Ka = 1; Kc = 0.1; a = 0.1; Ac = 2
Am = 2; S = 2; N = 2; Kh = 0.5

This is Wolf2001_Respiratory_Oscillations (BioModels BIOMD0000000090).

Organism: Saccharomyces cerevisiae
Publication: PMID 11423122
Annotated as: GO:0019379

This model by Jana Wolf et al. 2001 is the first mechanistic model of respiratory oscillations in Saccharomyces cerevisae. It is based on the assumption that feedback inhibition of cysteine on the sulfate transporters leads to oscillations in this pathway and causes oscillations in respiratory activity via inhibition of cytochrome c oxidase by hydrogen disulfide. The model is qualitative/semi-quantitative and reproduces the respiratory oscillation pattern quite well. It is based on very coarse-grained representations of the mitochondrial tricarboxylic acid cycle and the mitochondrial electron transport chain (oxidative phosphorylation). The sulfate assimilatory pathways also contains some significant simplifcations.
The model corresponds to Fig. 2B of the paper, with a slight phase shift of the oscillations. No initial conditions were given in the paper, and thus they were chosen arbitrarily in a range that lies within the basin of attraction of the limit cycle oscillations. Species IDs correspond to IDs used by the authors, while SBML names are more common abbreviations.
Caveats:
1) Equilibrated transport:
The model assumes fast equilibration between mitochondria and cytoplasm for the metabolites NADH, NAD+, H2S and Acetyl-CoA.
2) Cytosolic mass conservation ATP/ADP:
3) Redox balance:
The enzyme sulfite reductase (NADPH) (subunits Met5p and Met10p, EC 1.8.1.2, part of reaction v4) actually uses NADPH, and the authors assume equilibration of NADH and NADPH. But actually S. cerevisiae specifically is missing the according enzyme transhydrogenase (EC 1.6.1.1 or EC 1.6.1.2). EC 1.8.4.8 also oxidizes thioredoxin and would actually require an additional NADPH for thioredoxin recovery (reduction). This would slightly affect the redox balance of the model.
4) Energy balance:
Reaction v7 lumps NAD-dependent alcohol dehydrogenase (EC 1.1.1.1), aldehyde dehydrogenase (NAD+) (EC 1.2.1.3) and acetyl-CoA synthase (EC 6.2.1.1). The latter reaction would actually consume ATP as a co-factor, producing AMP+PPi, and this is not included in the model. This would slightly bias the model's energy balance.